CGSSp9BS68_00862 regulon
Streptococcus pneumoniae SP9-BS68, Abasy Atlas

Targets (13):
- CGSSp9BS68_01303, capsular polysaccharide biosynthesis protein Cps4B
- CGSSp9BS68_06120, PTS system, IIC component, putative
- CGSSp9BS68_05541, L-lactate dehydrogenase
- CGSSp9BS68_06130, PTS system IIA component, putative
- CGSSp9BS68_06125, PTS system, IIB component, putative
- CGSSp9BS68_06320, fructose-1,6-bisphosphate aldolase, class II
- CGSSp9BS68_11185, maltose/maltodextrin ABC transporter, maltose/maltodextrin-binding protein
- CGSSp9BS68_01308, chain length determinant protein/polysaccharide export protein, MPA1 family protein
- CGSSp9BS68_01298, integral membrane regulatory protein Cps2A
- CGSSp9BS68_08412, dihydroorotate dehydrogenase 1A
- CGSSp9BS68_09087, pyridine nucleotide-disulfide oxidoreductase
- CGSSp9BS68_09117, sugar ABC transporter, ATP-binding protein
- CGSSp9BS68_04750, hydroxyethylthiazole kinase
